Pathway figure: Pathways used to channel more carbon flux toward acetyl-CoA
Paper: Metabolic Engineering Design Strategies for Increasing Acetyl-CoA Flux. Jason T. Ku, et al. Metabolites. 2020 Apr;10(4):166. PMC7240943, F2
Candidate Homo sapiens genes, from OCR of the figure and alias matching: MAEA, UBR5, EDA, PHGDH, PTCRA, TNK2

Caption: Pathways used to channel more carbon flux toward acetyl-CoA. Entner–Doudoroff pathway (ED pathway; blue shadowed area) is able to convert G6P into G3P and pyruvate independent from the conventional EMP pathway. Serine deamination (SD pathway; green shadowed area) on the other hand channeling pyruvate synthesis from the deamination of serine, which comes from the EMP pathway intermediate, 3PG. Overexpression of glycolysis, ED pathway, and SD pathway enhances pyruvate synthesis, which was expected to increase acetyl-CoA concentration since pyruvate is the precursor of acetyl-CoA. aceEF and lpd encode for pyruvate dehydrogenase, which is the primary enzyme responsible for acetyl-CoA synthesis. The italic labels represent the genes overexpressed for increasing carbon flux from sugar to acetyl-CoA. Dashed arrows indicate multi-step reactions. Abbreviations: zwf, glucose-6-phosphate dehydrogenase; edd, 6-phosphogluconate dehydratase; eda, 2-keto-3-deoxygluconate-6-phosphate aldolase; pgk, phosphoglycerate kinase; serA, phosphoglycerate dehydrogenase; serB, phosphoserine phosphatase; serC, phosphoserine; sdaA, L-serine deaminase; aminotransferase; aceEF, pyruvate dehydrogenase; lpd, lipoamide dehydrogenase (E3 subunit); acs, acetyl-CoA synthetase; pta, phosphate acetyltransferase; ack, acetyl-CoA kinase; G6P, glucose-6-phosphate; G3P, glyceraldehyde 3-phosphate; 1,3BPG, 1,3-bisphosphoglycerate; 3PG, 3-phosphoglycerate.
